Etv5 (ets variant 5)
Mus musculus, TRRUST v2

Content: regulatory links found by sentence-based text mining and checked by hand

Activated targets (4):
- Cav1 (caveolin 1, caveolae protein): PMID 17390339
- Il17a (interleukin 17A): PMID 24486067
- Il17f (interleukin 17F): PMID 24486067
- Ptgs2 (prostaglandin-endoperoxide synthase 2): PMID 18492810

Targets, direction not stated (2):
- Elmo1 (engulfment and cell motility 1): PMID 16377631
- Parg (poly (ADP-ribose) glycohydrolase): PMID 22915039
